4-Dimethylallylglycinol (cpd11190) in ModelSEED biochemistry

formula C20H20O5, charge 0, mass 340.0; SMILES CC(C)=CCc1c(O)ccc2c1OC[C@@]1(O)c3ccc(O)cc3O[C@@H]21; InChIKey NLHMQOCIFRDSNU-VQTJNVASSA-N

Synonyms: (+)-4-dimethylallyl-3,6alpha,9-trihydroxypterocarpan; (6aS,11aS)-4-(3-methylbut-2-en-1-yl)-6H-[1]benzofuro[3,2-c]chromene-3,6a,9(11aH)-triol; (6aS,11aS)-4-dimethylallyl-3,6a,9-trihydroxypterocarpan; (6alphaS,11alphaS)-3,6a,9-trihydroxy-4-prenylpterocarpan; (6alphaS,11alphaS)-4-dimethylallyl-3,6alpha,9-trihydroxypterocarpan; 2-(6alphaS,11alphaS)-dimethylallyl-3,6alpha,9-trihydroxypterocarpan; 4-Dimethylallyl-(6aS,11aS)-3,6a,9-trihydroxypterocarpan; 4-Glyceollidin

KEGG C15510; MetaCyc CPD-4403; ChEBI 50036

Formed in:
- DMAPP + (-)-Glycinol => PPi + 4-Dimethylallylglycinol (rxn05033, EC 2.5.1.36)
Consumed in:
- NADPH + O2 + H+ + 4-Dimethylallylglycinol => 2 H2O + NADP + Glyceollin (rxn04976, EC 1.14.13.85)
- NADPH + O2 + H+ + 4-Dimethylallylglycinol <=> 2 H2O + NADP + C15601 (rxn15673, EC 1.14.13.85)
- O2 + 4-Dimethylallylglycinol + Reduced flavin <=> 2 H2O + H+ + Glyceollin + Flavin (rxn44520, EC 1.14.14.135)
- O2 + 4-Dimethylallylglycinol + reduced [NADPH--hemoprotein reductase] <=> 2 H2O + H+ + Glyceollin + oxidized [NADPH--hemoprotein reductase] (rxn49511)